Pathway: 2-deoxy-D-ribose 1-phosphate degradation
Organism: Kocuria rhizophila (strain ATCC 9341 / DSM 348 / NBRC 103217 / DC2201)

Class: Carbohydrate degradation

Sub-pathway: D-glyceraldehyde 3-phosphate and acetaldehyde from 2-deoxy-alpha-D-ribose 1-phosphate
Step 2 of 2: Deoxyribose-phosphate aldolase, gene deoC (KRH_18900), UniProt B2GG36, EC 4.1.2.4
  2-deoxy-D-ribose 5-phosphate = D-glyceraldehyde 3-phosphate + acetaldehyde [RHEA:12821]
  Location: Cytoplasm
  Evidence for the pathway: by sequence model
